C8G (complement component 8, gamma polypeptide)
Signalling relations curated in SPIKE. Organism: Homo sapiens.

- Member of: Complement component 8 (complex); C8 complement subunits (family)